Organism: Homo sapiens
Category: Metabolite Pathway / Metabolic

Compounds and other labels in the diagram
Amino acids; Protein

Pathway: Drotrecogin alfa Drug Metabolism (SMP0127748)